A KEGG ortholog group

Pathways:
  Ribosome (map03010)

Functional classification:
  KEGG Orthology (KO) > Brite Hierarchies > Protein families: genetic information processing > Ribosome
  Ribosome > Ribosomal proteins > Mitochondria/ Chloroplast > Large subunit
  Ribosome > Ribosomal proteins > Bacteria > Large subunit
  Ribosome > Ribosomal proteins > Archaea > Large subunit
  Ribosomal proteins [br01610.html] > Ribosomal proteins in prokaryotes and eukaryotes

The ortholog described above: large subunit ribosomal protein L6
KEGG ortholog K02933
Symbol: RP-L6, MRPL6, rplF

Genes in model organisms:
  Saccharomyces cerevisiae (budding yeast): MRPL6
  Arabidopsis thaliana (thale cress): emb2394, AT2G18400
  Escherichia coli K-12 MG1655: rplF
  Bacillus subtilis subsp. subtilis 168: rplF
  Schizosaccharomyces pombe (fission yeast): mrpl6
  Oryza sativa japonica (Japanese rice): 4332868, 4333960, 4334131, 9269245
  Mycobacterium tuberculosis H37Rv: rplF
  Pseudomonas aeruginosa PAO1: rplF
  Synechocystis sp. PCC 6803: rpl6

Cross-references:
  COG: COG0097
  GO: 0005762 0022625
